Base excision repair (BER) pathway
Going Ape as an Approach to Cancer Therapeutics. Aditi Bapat, et al. Antioxid Redox Signal. 2009 Mar;11(3):651-667. PMC2787666, F1

Overview of base excision repair (BER) pathway. The BER pathway is responsible for repairing damage induced by endogenous and exogenous agents, including chemotherapeutic agents. Repair is initiated by a damage-specific DNA glycosylase, that removes the damaged base to generate apurinic/apyrimidinic (AP) sites. AP sites can also be generated as a result of spontaneous base hydrolysis. Mono-functional DNA glycosylases remove the damaged base to generate an AP site, whereas bifunctional glycosylases in addition to excising the damaged base also nick the phospodiester backbone, 3′ to the AP site. AP endonuclease 1 (Ape1), a critical component of the BER pathway, then processes the AP sites by hydrolyzing the backbone 5′ to the AP site to generate 3′OH and 5′dRP groups. The 5′dRP group is removed by the dRPase function of DNA polymerase β and it also fills in the correct base. Repair is completed by DNA ligase III/XRCC1 by sealing the nick. In the major short-patch (SP) BER pathway, regular AP sites are repaired by the removal of the single damaged base. Modified or oxidized AP sites are repaired by the long-patch (LP) BER pathway where a flap of 3–8 nucleotides is displaced and excised by Fen1. DNA polymerase β, δ, or ɛ then inserts the correct nucleotides and repair is completed by sealing of the nick by DNA ligase I.

Automatic matches of the figure's words to Homo sapiens gene names (unchecked): OGG1, UNG, MPG, PARP1, XRCC1, POLB, PCNA, FEN1
